Substance interaction with the pulmonary resident cell membrane components leading to pulmonary fibrosis (part 1 of 2)
Adverse outcome pathway 173, AOP-Wiki. Short name: Substance interaction with the pulmonary cell membrane leading to pulmonary fibrosis
OECD status: WPHA/WNT Endorsed

Abstract:
This AOP describes the qualitative linkages between interactions of substances (e.g. physical, chemical or, receptor-mediated) with the membrane components (e.g. receptors, lipids) of pulmonary (lung) cells leading to pulmonary fibrosis. The terms 'lung' and 'pulmonary' mean the same and are used throughout the AOP description in an interchangeable manner. This AOP represents a pro-fibrotic mechanism that involves a strong inflammatory component. It demonstrates the applicability of the AOP framework for nanotoxicology and describes a mechanism that is common to both chemical and nanomaterial-induced lung fibrosis. Lung fibrosis is a dysregulated or exaggerated tissue repair process. It denotes the presence of scar tissue in the localized alveolar capillary region of the lung where gas exchange occurs; it can be localized or more diffuse involving, bronchi and pleura. It involves the presence of sustained or repeated exposure to a stressor and intricate dynamics between several inflammatory and immune response cells, and the microenvironment of the alveolar-capillary region consisting of both immune and non-immune cells, and the lung interstitium. The interaction between the substance and components of the cellular membrane leading to release of danger signals/alarmins marks the first event, which is a molecular initiating event (MIE; Event 1495) in the process of tissue repair. As a consequence, a myriad of pro-inflammatory mediators are secreted (Key Event (KE) 1; Event 1496) that signal the recruitment of pro-inflammatory cells into the lungs (KE2; Event 1497). The MIE, KE1 and KE2 represent the same functional changes that are collectively known as inflammation. In the presence of continuous stimulus or persistent stressor, non-resolving inflammation and ensuing tissue injury, leads to the alveolar capillary membrane integrity loss (KE3; Event 1498) and activation of adaptive immune response, T helper type 2 cell signalling (KE4; Event 1499), during which anti-inflammatory and pro-repair/fibrotic molecules are secreted. The repair and healing process stimulates fibroblast proliferation and myofibroblast differentiation (KE5; Event 1500), leading to synthesis and accumulation of extracellular matrix or collagen (KE6; Event 68). Excessive collagen deposition culminates in alveolar septa thickening, decrease in total lung volume, and pulmonary fibrosis (Adverse Outcome (AO); Event 1458). At the individual level, pulmonary fibrosis will lead to death, which is the ultimate AO (Mortality, increased); however, it is not discussed in the AOP description. Thus, for this AOP, pulmonary fibrosis is the final AO (Event 1458).
Lung fibrosis is frequently observed in miners and welders exposed to metal dusts, making this AOP relevant to occupational exposures. Other stressors include pharmacological products, fibres, chemicals, microorganisms or overexpression of specific inflammatory mediators. Novel technology-enabled stressors, such as nanomaterials possess properties that promote fibrosis via this mechanism. Lung fibrosis occurs in humans and the key biological events involved are the same as the ones observed in experimental animals. Thus, this AOP is applicable to a broad group of stressors of diverse properties and provides a detailed mechanistic account of the process of lung fibrosis across species.
Acknowledgements: The lead author would like to acknowledge the able assistance of Andrey Boyadzhiev of Health Canada, Ottawa, Ontario, Canada, in formatting the response document and preparing some responses to external reviewers' comments and questions, and Professor Carole Yauk for her expert advice and kind support throughout the development and review process of AOP173. Lastly, the author acknowledges the funding received through the Genomics Research and Development Initiative and the Chemicals Management Plan of Health Canada.

Events in order:
1. Molecular initiating event: Substance interaction with the lung resident cell membrane components [molecular level]
2. Key event: Increased, secretion of proinflammatory mediators [cellular level]
3. Key event: Increased, recruitment of inflammatory cells [tissue level]
4. Key event: Loss of alveolar capillary membrane integrity [tissue level]
5. Key event: Increased, activation of T (T) helper (h) type 2 cells [tissue level]
6. Key event: Increased, fibroblast proliferation and myofibroblast differentiation [tissue level]
7. Key event: Increase, Collagen accumulation [tissue level]
8. Adverse outcome: Pulmonary fibrosis [organ level]

Causal links:
- Substance interaction with the lung resident cell membrane components -> Increased, secretion of proinflammatory mediators (adjacent, evidence moderate, quantitative understanding moderate)
- Increased, secretion of proinflammatory mediators -> Increased, recruitment of inflammatory cells (adjacent, evidence moderate, quantitative understanding low)
- Increased, recruitment of inflammatory cells -> Loss of alveolar capillary membrane integrity (adjacent, evidence moderate, quantitative understanding moderate)
- Loss of alveolar capillary membrane integrity -> Increased, activation of T (T) helper (h) type 2 cells (adjacent, evidence moderate, quantitative understanding low)
- Increased, activation of T (T) helper (h) type 2 cells -> Increased, fibroblast proliferation and myofibroblast differentiation (adjacent, evidence high, quantitative understanding low)
- Increased, fibroblast proliferation and myofibroblast differentiation -> Increase, Collagen accumulation (adjacent, evidence high, quantitative understanding high)
- Increase, Collagen accumulation -> Pulmonary fibrosis (adjacent, evidence high, quantitative understanding low)

Prototypical stressors: Bleomycin (CAS 11056-06-7); Carbon nanotubes, Multi-walled carbon nanotubes, single-walled carbon nanotubes, carbon nanofibres

Taxa (evidence): human (high), mouse (high), rat (high)
Life stages: Adult (high)
Sex: Unspecific (high)

Background:
There is a high potential for inhalation exposure to toxicants in various occupational settings and polluted environments. Extensive investigation of pulmonary toxicity following inhalation of chemical and particulate stressors have demonstrated that these toxicants mount an exuberant inflammatory response early after exposure that, when unresolved, lays the foundation for later pathologies. Although inflammation is a normal immune reaction of the organism designed to effectively eliminate the invading threat, chronic and unresolved tissue inflammation is detrimental. Unresolved lung inflammation in humans plays a causative role in many debilitating and even lethal adverse health effects, such as decreased lung function, emphysema, fibrosis, and cancer. The various pathways, mechanisms, and biological processes associated with the pulmonary inflammatory process are well characterized in experimental animals and, to a great extent, in humans. Here, a mechanism underlying stressor-induced pulmonary fibrosis that involves a pro-inflammatory component is described.
Pulmonary fibrosis is a chronic lung pathology, which when not treated, results in lethality. It is characterized by the excessive extracellular matrix (ECM) and collagen deposition and restructuring. Numerous respiratory diseases, such as pneumoconiosis, silicosis, asbestosis, bronchiolitis obliterans (BO) (‘popcorn lung’), and chronic beryllium disease have pulmonary fibrosis as a main or secondary symptom. In addition, exposure to pharmaceuticals and environmental contaminants such as bleomycin and arsenic via inhalation, oral or intravenous routes also induces the adverse otucome (AO) of pulmonary fibrosis. Idiopathic pulmonary fibrosis (IPF) is the most common type of pulmonary fibrosis in humans and involves alveolar regions of the lung consisting of type 2 alveolar epithelial cells (AEC2s), type 1 alveolar epithelial cells (AEC1s) and mesenchymal cells. AEC1s are responsible for gas exchange and AEC2s synthesise surfactant. The AEC2s are capable of self-renewal and differentiate to AEC1s regularly during normal tissue maintenance (Barkauskas and Noble, 2014). In pro-fibrotic conditions, AEC2s fail to regenerate AEC1s lost by injury and do not respond normally to epithelial injury, undergoing hyperplasia. As a result, human patients suffering from IPF have dysregulated levels of surfactant proteins normally secreted by AEC2s (Barlo et al.,2009; Phelps et al., 2004). Genetic studies have associated mutations in genes encoding surfactant proteins and the development of a familial type of lung fibrosis. Furthermore, immunohistochemical staining of human IPF lung slices shows AEC death as well as proliferation adjacent to fibrotic foci (Uhal et al., 1998). AEC2s are hyperplastic and are located on top of the fibrotic lesions in the lung in human specimens (Katzenstein and Myers, 1998). In animal models of bleomycin-induced pulmonary fibrosis, abnormal AEC2s are incapable of protecting the basement membrane destroyed by cell death, leading to aberrant repair and deposition of ECM, resulting in fibrosis (Rock et al., 2011). Targeted removal of AEC2s in mouse lungs results in full manifestion of the fibrotic disease (Sisson et al., 2010). In certain infectious conditions, epithelial cell stress and dysfunction leading to inefficient repair capacity or transcriptional reprogramming of epithelial cells to secrete pro-fibrotic and pro-inflammatory factors leads to lung fibrosis (Lawson et al., 2008; Lawson et al., 2011). Mesenchymal cells are the other main type of cell, which contribute to fibrosis development. The dysregulated proliferation of fibroblasts and myofibroblast differentiation leading to excessive ECM deposition in the fibrotic scar is the result of disrupted cross-talk between epithelial and mesenchymal cells (Barkauskas and Noble 2014). Myofibroblasts exhibiting contractile properties of smooth muscle cells and expressing Alpha-smooth muscle actin (α-SMA) and vimentin, are the types of mesenchymal cells that are most commonly associated with excessive collagen secretion in pro-fibrotic phenotypes (Todd et al., 2012). Myofibroblasts can arise mainly from differentiation of tissue resident fibroblasts, translocation of bone marrow (BM) derived fibrocytes into the lung, or from epithelial-to-mesenchymal transformation (EMT; a type of trans-differentiation) (Hung, 2020; Todd et al., 2012). These cells are critical to the normal process of wound healing, and are the main cells contributing to collagen deposition in both normal wear-and-tear repair processes and in disease promoting conditions. Following successful wound healing, myofibroblasts de-differentiate and disappear (Friedman, 2012). Myofibroblasts persistence is suggested to play a key role in progressive pulmonary fibrosis in humans. There is evidence for both EMT derived myofibroblasts and BM derived fibrocytes in human pulmonary fibrotic conditions. Air epithelial biopsies from human patients suffering from BO following lung transplant show significantly increased staining for mesenchymal markers (Vimentin and α-SMA), decreased staining for e-cadherin, and co-localization of epithelial and mesenchymal markers as compared to stable patients (Borthwick et al., 2009). With respect to BM derived fibrocytes, these cells have been proposed as an indicator for poor prognosis in human IPF patients, and research has shown that the amount of fibrocytes in the human IPF lung correlates with the amount of fibroblastic foci (Andersson-Sjöland et al., 2008; Moeller et al., 2009). Additional cell types involved in fibrotic process include endothelial cells and immune cells such as macrophages, neutrophils, and T helper (Th) cells. Endothelial cells contribute to the fibrotic process through EMT, as evidenced in bleomycin model systems in which endothelial cells in fibrotic conditions take on the characteristics of myofibroblasts (Kato et al., 2018). Macrophages present in the alveolar space as well as macrophages recruited to the lung during the fibrotic process also contribute to the inflammatory environment and potentiate the AO of pulmonary fibrosis. Direct interaction of fibrotic stressors, such as multi-walled carbon nanotubes (MWCNTs), silica, and asbestos, with the macrophage cell membrane can occur through scavenger receptors as well as through receptors such as Macrophage receptor with collagenous structure (MARCO) (Li and Cao, 2018; Murphy et al., 2015). This can induce macrophage cell injury through frustrated or incomplete phagocytosis which leads to the production of alarmins such as Interleukin (IL)-1β and reactive oxygen species (ROS), and profibrotic mediators such as Tumour necrosis factor alpha (TNF-α), Transforming growth factor beta (TGF-β), and Platelet derived growth factor (PDGF) (Dong and Ma, 2016; Li and Cao, 2018). The injured resident macrophages contribute to the initial acute phase pro-inflammatory response leading to recruitment of additional immune cells to the lung. Depending on the fibrotic stressor, 
different populations of immune cells can be initially recruited to the site of action. The recruitment of neutrophils into the lung space potentiates the inflammatory response and tissue damage. Furthermore, in conditions of acute lung injury, which can precede the development of a fibrotic phenotype, neutrophil recruitment to the lung through trans-epithelial migration can induce the formation of lesions in the epithelium and contribute to the loss of alveolar capillary membrane (ACM) integrity (Zemans et al., 2009). Finally, Th cells recruited to the lung potentiate the inflammatory environment, and through the induction of a Th type 2 (Th2) response, stimulate the proliferation of fibroblasts and differentiation of myofibroblasts driving the development of a fibrotic phenotype (Shao et al., 2008; Wynn, 2004).
Although this AOP is applicable to a broad group of stressors, the AOP was specifically assembled keeping in mind, a novel class of engineered nanomaterials (NMs) exhibiting sophisticated properties that have been shown to induce lung fibrosis via this mechanism. Specifically, nanomaterial properties such as aspect ratio, tube/fiber rigidity, crystallinity and persistence are suggested to play a role in the induction of pulmonary fibrosis. Thus, it demonstrates the applicability of the AOP framework to nanotoxicology.
Given the fundamental role of inflammation in organ homeostasis, well characterized AOPs targeting the pathological outcomes of unregulated inflammatory responses are important and will guide the development of appropriate assays to measure the key events that are predictive of inflammation-mediated chronic health impacts, and aid in screening a large array of inhalation toxicants that are inflammogenic, for their potential to induce lung diseases.

Development strategy:
The development of AOP173 was initiated in 2014, mostly focussing on the available literature. Since then, the first representation of the AOP and its components including KEs have undergone several changes, mainly because of the results of the specific KE validation experiments conducted in the primary author's laboratory and the evolving literature. The KE titles were also changed to keep the KE ontology consistent across all AOPs, as well as to allow their use by the other AOP developers.
The AOP173 is written in a narrative review fashion, as the quantitative literature supporting all KERs is limited. Also, more targeted experiments are planned and being conducted currently to validate the AOP.

Evidence for chemical initiation (Substance interaction with the lung resident cell membrane components):
As stated earlier, there are many different ways by which pro-fibrotic stressors can interact with the components of cell membrane and often involve multiple interactions at the same time. Few studies investigate the exact interaction between the stressor and the cellular membrane components. Asbestos and silica crystals engage scavenger receptors present on the macrophages (Murthy et al., 2015). Bleomycin binds high affinity bleomycin binding sites present on rat alveolar macrophage surfaces, leading to macrophage activation (Denholm and Phan, 1990). However, the consequences of such interactions such as, the release of PRR agonists DAMPs (alarmins) from dying or injured cells, increased gene or protein synthesis downstream of receptor binding or in the case of NMs, their cellular uptake, are measured routinely as indicative of occurrence of such interactions (Nel et al., 2009; Cheng et al., 2013). Because of the phys-chem properties such as surface charge, NMs and asbestos like materials can bind to cellular macromolecules and cell surface/membrane components, which in turn, facilitate their uptake and intracellular sequestration by the cells (NIOSH, 2011a; Pascolo et al., 2013). Several DAMPs that can be effectively measured in biological samples and cultured cells include High Mobility Group Binding 1 (HMGB1) protein, Heat Shock proteins (HSPs), uric acid, annexins, and S100 proteins (Bianchi, 2007). Of all DAMPs, interleukin (IL)-1α is the most commonly measured alarmin. IL-1α is the principal pro-inflammatory moiety and is a designated ‘alarmin’ in the cell that alerts the host to injury or damage (Di Paolo and Shayakhmetov, 2016). It is shown that administration of necrotic cells to mice results in neutrophilic inflammation that was entirely mediated by IL-1α released from the dying or necrosed cells and consequent activation of IL-1 Receptor 1 (IL-1R1) signalling (Suwara et al., 2014). IL-1α is released following exposure to MWCNTs (Nikota et al., 2017) and silica (Rabolli et al., 2014). Although IL1-b is not a designated alarmin, its secretion following exposure to stressors is routinely assessed and is linked to initiation of cell or tissue injury.
Other high aspect ratio fibres such as asbestos and CNTs induce frustrated phagocytosis and acute cell injury (Boyles et al., 2015; Dörger et al., 2001; Brown et al., 2007; Kim et al., 2010; Poland et al., 2008), leading to DAMP release (Nikota et al, 2017), inflammation and immune responses.

Overall assessment:
Pulmonary fibrosis is the thickening and scarring of lung tissue, caused by excessive deposition of collagen/ECM. The most common fibrotic disease of the lung in humans is IPF, a complex, progressive disease of unknown etiology with often poor prognosis. Pulmonary fibrosis in humans is also observed following exposure to pharmacological agents such as bleomycin, following inhalation of silica, asbestos, cigarette smoke (CS), coal dust and following exposure to microbials and allergens. Regardless of the etiology, lung fibrosis in humans is characterised by the presence of inflammatory lesions, excessive ECM/collagen deposition, and reduced lung volume and function. Mechanistically, using animals, it has been shown that key biological events that play a critical role in the onset and progression of the disease are similar in humans and animals. The main differences are limited to anatomical and physiological aspects of lung and its functions.
Some other considerations of relevance to this AOP:
This AOP represents a fibrotic mechanism that involves a strong inflammatory component. Exposure to pro-fibrotic stressors such as, bleomycin, silica, asbestos, carbon nanotubes (CNTs), radiation or models of cytokine overexpression involve a profound inflammatory response. IPF in humans is more commonly observed in male subjects. A study in mice showed that male mice developed lung fibrosis more readily following exposure to bleomycin compared to female mice and that age is a risk factor, with aged male mice showing exuberant fibrosis (Redente et al., 2011). Scar formation is reduced in fetal wounds (Yates et al., 2012). Asbestosis and silicosis, (two types of fibrotic disease) are clinically manifested in aged humans. Thus, the AOP presented here is applicable to lung fibrosis observed in adults predominantly.
Different animal species have been used to study the pathology of fibrotic disease; with mice being the most common and rats the second most used. Australian sheep, horse, dogs, cats, donkeys, pigs and other animals have been studied to investigate different types of fibrosis. There are some limitations, however, in these animal systems with respect to modelling human pulmonary fibrosis. The most commonly used model, the bleomycin mouse model, presents a rapidly developing fibrotic phenotype which undergoes at least partial resolution following 28 days (Tashiro et al., 2017). Higher order organisms, like dogs, cats, and horses offer a chance to examine naturally occurring pulmonary fibrosis, with closer resemblance to human IPF, with a natural cough reflex (Williams and Roman, 2015). However, inherent limitations in these models, such as their outbred nature and lack of systematic characterization (Williams and Roman, 2015) make them poor candidates for routine fibrosis research. Regardless of the species or the type of fibrosis investigated, the key characteristic events that define the disease process are the same with few species-specific anatomical, physiological and histological differences. Thus, cross-species applicability for this AOP is strong.

Domain of applicability:
Sex/Gender and Age:
IPF in humans is more commonly observed in male subjects. Male mice develop lung fibrosis more readily following exposure to bleomycin compared to female mice and that age is a risk factor, with aged male mice showing exuberant fibrosis (Redente et al., 2011). Scar formation is reduced in fetal wounds (Yates et al., 2012). Asbestosis and silicosis, forms of fibrotic disease are clinically manifested in aged humans. This may be due to the fact that in humans, the disease progression is rather slow and takes time to manifest. Thus, the AOP presented here is applicable to lung fibrosis observed in adult males predominantly.
Taxonomy:
Different animal species have been used to study the pathology of fibrotic disease; with mice being the most common and rats the second most used. Australian sheep, horse, dogs, cats, donkeys, pigs and other animals have been studied to investigate different types of fibrosis. There are some limitations, however, in these animal systems with respect to modelling human pulmonary fibrosis. The most commonly used model, the bleomycin mouse model, presents a rapidly developing fibrotic phenotype which undergoes at least partial resolution following 28 days post-exposure (Tashiro et al., 2017). Higher order organisms, like dogs, cats, and horses offer a chance to examine naturally occurring pulmonary fibrosis, with closer resemblance to human IPF in animals with a natural cough reflex (Williams and Roman, 2015). However, inherent limitations in these models, such as their outbred nature and lack of systematic characterization (Williams and Roman, 2015) make them poor candidates for routine fibrosis research. Regardless of the species or the type of fibrosis investigated, the key characteristic events that define the disease process are the same with few species-specific anatomical, physiological and histological differences. Thus, cross-species applicability for this AOP is strong.
Types of Stressors:
Persistent and soluble stressors can induce fibrotic pathologies in humans (as well as in model animals) in concordance with the AOP presented. Asbestos exposure in humans has long been known to induce pulmonary fibrosis (asbestosis) due to chronic inflammation induced from persistent fibres deposited within the lung (Kamp and Weitzman 1997). Similarly, human exposure to silica (crystalline silica dust) leads to the development of silicosis in concordance with the AOP presented (Ding et al., 2002). Furthermore, the soluble chemotherapeutic compound bleomycin has long been known to induce pulmonary fibrosis in humans (in line with this AOP) as a side effect of intravenous administration (Froudarakis et al., 2013). In addition to these model stressors, exposure to various metals including uranium, arsenic, cadmium, and soluble copper can lead to fibrotic outcomes in humans (Assad et al., 2019). Occupational exposure to cobalt can induce interstitial lung disease in humans, which can progress to fibrotic outcomes (Adams et al., 2017). In male mice exposed via inhalation to cadmium oxide nanoparticles (NPs), increases in the pro-fibrotic and pro-inflammatory mediators IL-1β, TNF-α , and Interferon gamma (IFN-γ) were noted one day post-exposure, with accompanying pulmonary inflammation (Blum et al., 2014). In another study, intratracheal instillation of cadmium chloride (CdCl2) in mice induced peribronchiolar fibrosis through activation of myofibroblasts via the Suppressor of mothers against decapentaplegic (SMAD) signalling (Li et al., 2017). As with the aforementioned cadmium NPs, murine animals exhibit pronounced acute inflammation and immune cell infiltration after pulmonary exposure to copper oxide NPs (Gosens et al., 2016), which can progress to a fibrotic phenotype in some model systems after 28 days with marked increases of TGF-β1 detected in the bronchoalveolar lavage fluid (BALF), activation of myofibroblasts, and pronounced deposition of ECM (Lai et al., 2018). In mice, intratracheal instillation of cobalt NPs results in pronounced infiltration of neutrophils and macrophages into the alveolar and interstitial space, and increased amounts of C-X-C motif chemokine ligand (CXCL)1 in the BALF 1-7 days post-exposure; pronounced pulmonary fibrosis was detected at 4 months post-exposure marked by increased collagen deposition and bronchiolization of the alveolar epithelium (Wan et al., 2017).

Essentiality of the key events:
The essentiality of the MIE; Event 1495 was rated as moderate. Molecular interaction is an essential step but it is dynamic in nature. The interaction can be specific, non-specific or both depending on the stressor.
Although not routinely measured in experimental models, it is known that the interaction of a substance with the components of pulmonary system is a prerequisite for stressor-induced lung toxicity. This is especially true for particle-induced toxicity. For example, binding of toll-like receptor (Tlr) 2 and Tlr4 by the stressors is shown to activate the downstream pro-inflammatory mediators response (KE1) in vivo. Knockout of Tlr2 results in inhibition of Saa1 mRNA expression in liver tissue (KE2) and in plasma (KE3) following pulmonary exposure to nanoparticles of carbon black and graphene oxide, and carbon nanotubes in mice (Danielsen et al., 2021).
Knockout of Tlr4 prevents the lipopolysaccharide induced increase of cytokine/chemokines mRNA levels in lung tissue and the systemic acute phase response (KE3) in mice (Danielsen et al., 2021).
Also, NMs, one type of stressors may adopt a molecular corona in biological environments, which can mediate cellular interactions. Efforts are currently made to develop each individual interaction described in MIE as group MIEs and the associated KERs.
The essentiality of KE1; Event 1496 and KE2; Event 1497 was rated as moderate, due to the redundant nature of the inflammatory response and the inherent challenges in abrogating this response without inducing another pathology in the model system.
For KE3; Event 1498, the essentiality was also listed as moderate, due to the fact that attenuation or abrogation of this response isn’t practical, and as such the supporting evidence is indirect.
For KE4; Event 1499 and KE6; Event 68, the essentiality was rated as high due to the plethora of experimental evidence showing that modulation of these responses modifies the AO and downstream KEs. For additional information, please consult the Evidence Assessment Call Table below.

Weight of evidence:
Concordance of Dose-Response Relationships:
The AOP presented here is qualitative. There is some evidence on dose-response relationships; however, dose-response relationships for each individual KE are not available. In Labib et al., 2016, Benchmark Dose (BMD) analysis of MWCNT-induced gene expression changes in lungs of mice and canonical pathways associated with each of the KEs identified in this AOP was conducted and the resulting BMD values were correlated with BMD values derived for the apical endpoints that measured histologically manifested fibrotic lesions in rodents (National Institute for Occupational Safety and Health, 2013). The study showed that low doses of MWCNTs induce early KEs of inflammation and immune response at the acute post-exposure timepoints, and histological manifestation of fibrosis required higher MWCNT doses and was only evident at the later timepoints. Similarly, in another study, the meta-analyses of transcriptomics data gathered from mouse lungs (over 2000 microarrays) exposed individually to a variety of pro-fibrotic agents showed that the gene expression profiles from the high dose MWCNT-exposed samples collected at sub-chronic timepoints were strongly associated with the Th2 response signalling observed in mouse fibrotic disease models compared to the low dose early timepoint MWCNT samples (Nikota et al., 2016). These studies showed temporal and dose-response relationships between KEs.
In another study, pharyngeal aspiration of 10, 20, 40, or 80 µg/mouse MWCNTs induced lung fibrosis in a dose-dependent manner, which became apparent as early as 7 days post-exposure at 40 µg/mouse dose and persisted up to 56 days post-exposure (Porter et al., 2010). Pharyngeal aspiration of 10, 20, 40, or 80 µg/mouse MWCNTs induced significant alveolar septa thickness over time (1, 7, 28, and 56 days post-exposure) in 40 and 80 µg dose groups (Mercer et al., 2011). Similarly, inhalation of MWCNTs (10 mg/m3, 5h/day) for 2, 4, 8, or 12 days showed dose-dependent lung inflammation and lung injury with the development of lung fibrosis in mice (Porter et al., 2013). Lung inflammation and fibrosis were observed in mice intratracheally instilled with 162 µg/mouse MWCNTs at 28 days post-exposure (Nikota et al., 2017). The above studies involving CNTs showed elevated levels of pro-inflammatory mediators, pro-inflammatory cells and cytotoxicity in BALF.
Strength, Consistency, and Specificity of Association of AO and Initiating Event:
This AOP describes a non-specific MIE. Typically, in an experimental setting, the MIE itself is not assessed. Rather, the outcomes of MIE engagement or MIE trigger are assessed. Depending on the type of stressor and its physical-chemical property, the type of interactions between the stressor and the lung resident cells differ. High aspect ratio fibres such as asbestos and CNTs induce frustrated phagocytosis, acute cell injury (Boyles et al., 2015; Brown et al., 2007; Dörger et al., 2001; Kim et al., 2010; Poland et al., 2008), leading to inflammation, immune responses and fibrosis. Asbestos and silica crystals engage scavenger receptors present on the macrophages (Murthy et al., 2015), resulting in acute cell injury and inflammatory cascade, leading eventually to the AO. Bleomycin binds high affinity bleomycin binding sites present on rat alveolar macrophage surfaces, leading to macrophage activation (Denholm and Phan, 1990). Asbestos fibres also bind directly to cellular macromolecules including proteins and membrane lipids, which is influenced by their surface properties such as surface charge (reviewed in Agency for Toxic Substances and Disease Registry 2001). These studies demonstrate the types of interactions between cells and the pro-fibrotic stressors, which are often not measured in animal or cell culture experiments. Instead, the consequences or outcomes of triggering the MIE are measured, which are the release of danger associated molecular patterns (DAMPs) or alarmins from cells.
The alarmin High mobility group box 1 (HMGB1) is released from damaged or necrotic cells in cell culture models and in animals following exposure to asbestos and is involved in the inflammatory events elicited by asbestos (Yang et al., 2010), which plays a critical role in asbestosis. CNTs interact with HMGB1-Receptor for advanced glycation end-products (RAGE), which is implicated in pro-inflammatory and genotoxic effects of CNTs (Hiraku et al., 2016). Mechanical stress and membrane damage following cellular uptake of long and stiff CNTs by lysosomes results in cell injury and consequent adverse effects (Zhu, et al., 2016). CNT-induced inflammatory response in vitro is mediated by IL-1, absence of which negatively impacts gap junctional intercellular communication (Arnoldussen et al., 2016). The levels of IL-1α are increased in BALF of mice immediately after exposure to MWCNT doses that induce fibrosis (Nikota et al., 2017).
Although there is enough empirical evidence to suggest the occurrence of the MIE; Event 1495 following exposure to pro-fibrogenic substances, there is incongruence in supporting its essentiality to the eventual AO. The inconsistency could be due to the fact that early defence mechanisms involving DAMPs is fundamental for the organism’s survival, which may necessitate multifaceted signalling pathways. As a result, inhibition of a single biological pathway of the innate immune response may not be sufficient to completely abrogate the lung fibrotic response. For example, MWCNTs induce IL-1α secretion in BALF of mice (Nikota et al., 2017) and thus, IL-1α mediated signalling is involved in MWCNT-induced lung inflammation and fibrosis (Rydman et al., 2015). Inhibition of IL-1α signalling alone does not alter the MWCNT-induced fibrotic response in mice (Nikota et al., 2017). This study further showed that simultaneous inhibition of both acute inflammatory events (KE1; Event 1496 and KE2; Event 1497) and Th2–mediated signalling (KE4; Event 1499) is required to suppress lung fibrosis induced by MWCNTs (Nikota et al., 2017). Disengagement between innate immune responses (MIE; Event 1495, KE1; Event 1496 and KE2; Event 1497) and lung fibrosis is shown in mice following exposure to silica (Re et al., 2014). In this study, the role of innate immune responses in lung fibrosis were characterised in 11 separate knockout (KO) mouse models lacking individual members of the IL-1 family. The study supported the earlier hypothesis of Nikota et al., 2017 that inhibition of a single pathway may not be sufficient to attenuate the fibrotic response. On the contrary, IL-1α and IL-1 receptor (IL1-R)1 mediated signalling are shown to be involved in bleomycin-induced lung inflammation and fibrosis; inhibition of IL1-R1 signalling attenuated the bleomycin pathology (Gasse et al, 2007).
Biological Plausibility, Coherence, and Consistency of the Experimental Evidence:
As described above, there is significant evidence to support the occurrence of the MIE and individual KEs, and thus, evidence supporting the KEs involved in this AOP is strong. However, there is inconsistency in empirical evidence supporting the KERs. Again, this may be due to the redundancy in pathways involved in the early immune responses to injury and repair. Despite the incongruences, AOP presented is coherent and logical.
Alternative Mechanisms:
The AOP as presented is the most agreed upon sequence of biological events occurring in the process of lung fibrosis that involves robust inflammation following exposure to a variety of stressors of different physical-chemical properties. However, in a recent study, using ToxCast data, a different MIE that involves inhibition of Peroxisome proliferator-activated receptor gamma (PPAR-γ) resulting in lung fibrosis was proposed (Jeong et al., 2019). This alternate AOP for fibrosis placed activation of TGF-β1 upstream of inflammatory events (KE2; Event 1497, KE3; Event 1498), which is contrary to its perceived role in downstream events leading to fibroblast proliferation and differentiation, and ECM deposition. The stressors identified in this study were also different, suggesting the PPAR-γ inhibition may be selective to a group of chemicals. The other alternative mechanisms may involve bypassing of the initial inflammatory KEs that directly trigger activation of fibroblast proliferation and differentiation leading to ECM deposition. For example, overexpression of TGF-β1 can promote excessive ECM deposition and fibrosis in rodents independent of inflammation (Hardie et al., 2004)
Further mechanisms may involve the targeted inhibition of receptor tyrosine kinases by compounds like Gefitinib, Imatinib, and Sorafenib, as well as some monoclonal antibodies which affect receptors for growth factors like Platelet derived growth factor (PDGF), Endothelial growth factor (EGF), and Vascular endothelial growth factor (VEGF). This is thought to directly impair the regenerative capacity of lung epithelial cells (MIE; Event 1495 to KE3; Event 1497), resulting in an aberrant wound healing response (Li et al., 2018). Finally, one more alternative mechanism involves pulmonary fibrosis in the context of BO. In this condition, the fibrotic phenotype is brochiolocentric and not alveolocentric – with the main insult involving the bronchiolar epithelium and an inability of the basal cells to replace lost bronchio epithelial cells. Stressors, such as soluble diacetyl used in popcorn flavouring and e-cigarette vape liquids, can cause BO in humans. A recent human case study of a Canadian youth admitted to hospital with BO following vaping flavoured liquid containing diacetyl, as well as tetrahydrocannabinol, shows septal thickening, type II pneumocyte hyperplasia, immune cell infiltration and myofibroblast proliferation & incorporation into pulmonary septa (Landmann et al., 2019). Pulmonary exposures in murine model systems indicate that diacetyl induces pronounced damage to the airway epithelium, and that repair processes result in a compositionally different epithelium (Reviewed in Brass and Palmer, 2017). In a study using rat models, inhalation of 200 ppm of diacetyl resulted in bronchiolar fibrosis, with chronic inflammation accompanying the fibrotic outcomes (Morgan et al., 2016).
Evidence Assessment Summary:
The MIE; Event 1495 and KE1; Event 1496 – KE2; Event 1497 occur in sequence, however most in vivo and in vitro experiments are not designed to measure these events separately. This is an area of focus for future pulmonary fibrosis research.
Support for Essentiality of KEs
MIE; Event 1495: Interaction with the lung resident cell membrane components | Persistent fibres like CNTs and asbestos are known to induce frustrated or incomplete phagocytosis in resident lung cells following respiratory exposure. Particles such as silica, as well as asbestos fibers engage scavenger receptors on the surface of macrophages leading to activation and inflammation. The soluble pro-fibrotic compound bleomycin binds to as-of-yet uncharacterised sites on macrophages, leading to similar activation. | Essentiality: Moderate. While the specific receptors involved vary depending on the stressor, and there is evidence of compensation in the context of KO models, over 20 years of research has shown that interaction between the fibrotic stressor and the resident lung cells is crucial for downstream responses. (Behzadi et al., 2017; Denholm and Phan 1990; Mossman and Churg 1998).
KE 1; Event 1496: Increased, secretion of proinflammatory mediators | Injured and activated resident lung cells release pro-inflammatory mediators, such as cytokines, chemokines, growth factors and ROS, into the surrounding environment. | Essentiality: Moderate. It is accepted that one of the main mechanisms underlying pulmonary fibrosis involves a profound inflammatory component. This has been shown in animal models exposed to fibrotic stressors such as bleomycin, MWCNTs, silica, and asbestos. The exact nature of the secreted mediators, and the essentiality of specific mediators requires further research. (Park and Im, 2019; Rabolli et al., 2014; Rahman et al., 2017).
KE 2; Event 1497: Increased, recruitment of inflammatory cells | Inflammatory cells migrate into the lung according to the pro-inflammatory stimuli released. | Essentiality: High. The migration of inflammatory immune cells relies upon secretion of chemotactic stimuli in response to a stressor. KO models have shown reduced recruitment of immune cells to the lung in response to fibrotic stressors such as bleomycin. However, compensation has been noted due to the redundant nature of these molecules. (Gasse et al., 2007; Girtsman et al., 2014; Rabolli et al., 2014)
KE 3; Event 1498: Loss of alveolar capillary membrane integrity | Significant alveolar damage from the inflammatory environment (including chronic inflammation and oxidative stress) results in the loss of ACM integrity. | Essentiality: Moderate. While it is generally recognized that damage to the ACM is integral to the development of fibrosis, evidence from KO models is lacking. Indirect evidence using bleomcyin has shown that animals deficient in Nuclear factor erythroid 2-related factor 2 (Nrf2), and therefore presenting a weakened antioxidant response, have higher levels of ACM injury and more pronounced fibrosis as compared to Nrf2 competent mice. This was assessed by proxy, using lactate dehydrogenase release into the BALF and the presence of pulmonary injury markers as a proxy for ACM injury. (Cho et al., 2004; Kikuchi et al., 2010)
KE 4; Event 1499: Increased, activation of T (T) helper (h) type 2 cells | Th cells present in, and recruited to the lung environment commit to Th2 differentiation, which then release cytokines like IL-4, IL-5, and IL-13 and potentiate a Th2 driven response. | Essentiality: High. Induction of a Th2 response stimulates fibroblast proliferation and pulmonary fibrogenesis. Overexpression of Th2 type cytokine IL-13 stimulates pulmonary fibrosis in the absence of external stressors. IL-13 can directly activate TGF-β1 and initiates fibroblast proliferation and differentiation in pulmonary fibrosis. In mice deficient in Signal transducer and activator of transcription 6 (STAT6) with reduced Th2 response, MWCNT-induced fibrotic response involving fibroblast proliferation, and eventual formation of fibrotic lesions, were reduced. There is some inconsistency, as IL-4 deficient mice had a lower fibrotic response compared to wild-type after bleomycin treatment, however with higher rate of mortality. This highlights that the timing of the Th2 response is important for the manifestation of fibrosis. (Huaux et al., 2003; Lee et al., 2001; Nikota et al., 2017; Sempowski et al., 1994; Zhu et al., 1999)
KE 5; Event 1500: Increased, fibroblast proliferation and myofibroblast differentiation | Fibroblasts originally present in the lung, and recruited to the lung, or which transdifferentiate from epithelial and endothelial cells proliferate and undergo differentiation into a collagen secreting myofibroblast phenotype which expresses α-SMA. This is the main effector cell responsible for secretion of ECM components in pulmonary fibrosis, and represents a nexus KE. | Essentiality: High. The proliferation of fibroblasts and differentiation into myofibroblasts is integral to the development of pulmonary fibrosis. Inhibition or attenuation of fibroblast proliferation and differentiation using TGF-β antagonism attenuates fibrosis in bleomycin mice models. Targeted inhibition of the Wingless/integrated β (Wnt/β)-catenin pathway inhibited myofibroblasts transition and reduced the overall fibrotic phenotype. (Cao et al., 2018; Chen et al., 2013; Guan et al., 2016; Kuhn and McDonald, 1991)
KE 6; Event 68: Accumulation, collagen | The balance between ECM synthesis and destruction is disrupted, with a sustained increase in the deposition of ECM bearing compositional differences as compared to the native matrix. | Essentiality: High. A sustained imbalance between ECM synthesis and destruction is a prerequisite for the development of pulmonary fibrosis, and as such this KE is essential to the AO. (Bateman et al., 1981; McKleroy et al., 2013)
AO; Event 1458: Pulmonary fibrosis | Destruction of lung architecture and alveolar capillaries due to increased and aberrant deposition of ECM in the context of prolonged inflammation results in pulmonary fibrosis. | Essentiality: N/A. This is the AO of this AOP, and therefore, is essential.
Support for Biological Plausibility of KERs
MIE --> KE1; Relationship 1702 | Injury and activation resulting from the interaction of stressors with the membranes of resident lung cells results in the secretion of pro-inflammatory cytokines, chemokines, growth factors, and ROS from the resident epithelial or immune cell. | Biological plausibility: High. There is a mechanistic relationship between the MIE and KE1 which has been evidenced in a number of both in vitro and in vivo model systems in response to stressors such as asbestos, silica, bleomycin, CNTs, and metal oxide NPs. (Behzadi et al., 2017; Denholm and Phan 1990; Mossman and Churg 1998)
KE1 --> KE2; Relationship 1703 | The secreted pro-inflammatory mediators induce chemotactic recruitment of immune cells to the lung, in a signal-specific manner. Increases in the presence of macrophages, neutrophils, and eosinophils within pulmonary air spaces is commonly seen in the process of fibrosis, depending on the fibrotic stressor in question. | Biological plausibility: High. There are very well established functional relationships between the secreted signalling molecules and the chemotactic effects on pro-inflammatory and pro-fibrotic cells. (Harris, 1954; Petri and Sanz, 2018)
KE2 --> KE3; Relationship 1704 | Inflammatory cells recruited to the lung potentiate further injury to the ACM through ROS production and direct damage, persistent inflammation, or an insufficient wound healing response. AEC1s are lost, AEC2s exhibit enhanced proliferation, ECM changes are notable and alveoli collapse. | Biological plausibility: High. There is a mechanistic relationship between an increase in pro-inflammatory cells and mediators, and damage to the ACM. (Bhalla et al., 2009; Ward, 2003; Zemans et al., 2009)
KE3 --> KE4; Relationship 1705 | Continued loss of ACM integrity, together with oxidative stress and chronic inflammation induce a Th2 response in the lung. Th cells differentiate into Th2 cells in response to stimuli such as IL-6 and IL-4, which increase the secretion of IL-4 and IL-13. Increased Th2 cells in the lung polarize macrophages to the M2 phenotype which further suppresses Th1 cell differentiation. | Biological Plausibility: High. There is a mechanistic relationship between ACM injury (tissue damage), and the induction of a Th2 response (responsible for wound healing). (Gieseck et al., 2018; Wynn, 2004)
KE4 --> KE5; Relationship 1706 | The increased population of Th2 cells and M2 polarized macrophages increases secretion of pro-fibrotic mediators, like TGF-β1, IL-4, and IL-13 which activate lung resident fibroblasts, as well as fibroblasts and fibrocytes recruited to the lung, and potentiate endo/epithelial to mesenchymal transition. This induces their proliferation and differentiation into a contractile myofibroblast phenotype capable of ECM synthesis and deposition. | Biological plausibility: High. There is a widely understood functional relationship between Th2 response related mediators, and their ability to induce proliferation and differentiation of fibroblasts. (Dong and Ma, 2018; Shao et al., 2008; Wynn, 2004; Wynn and Ramalingam, 2012)
KE5 --> KE6; Relationship 2625 | Differentiated myofibroblasts represent the main effector cell responsible for the deposition of ECM during lung fibrosis. In the context of continuous stimuli and elevated levels of TGF-β, myofibroblasts are persistently activated and deposit excessive amounts of collagen in the lung. | Biological plausibility: High. There is an accepted mechanistic relationship between activated myofibroblasts, and the capacity to secrete collagen. (Hinz, 2016ab; Hu and Phan, 2013)
KE6 --> AO; Relationship 1629 | Persistent myofibroblast activation and continued deposition of ECM cause destruction of alveolar structures and normal lung architecture. Reductions in lung function are noted, and pulmonary fibrosis develops. | Biological plausibility: High. By definition, pulmonary fibrosis is characterized by excessive deposition of ECM and destruction of native lung architecture. Thus, the plausibility of this association is undisputed. (Fukuda et al., 1985; Richeldi et al., 2017; Thannickal et al., 2004)
Empirical Support for KERs
MIE --> KE1; Relationship 1702 | Direct interaction with the membrane is not a typically assessed endpoint in fibrosis research, except when dealing with fibrous stressors. Specific receptors involved in the initial immune cell activation are not wholly understood, even for model fibrotic stressors such as bleomycin. Limited in vitro studies have shown toll-like receptors are involved in silica and zinc nanoparticle macrophage recognition, which stimulates secretion of inflammatory factors. Similarly, bleomycin has been shown to bind to high affinity sites on the surface of macrophages, which stimulates secretion of growth factors and monocyte chemotactic molecules. | Empirical Support: Moderate. There are limited in vitro studies which show a temporal and dose-dependent relationship between these two events, using the upregulation of specific surface receptors as a proxy for direct membrane interaction. (Chan et al., 2018; Denholm and Phan 1990; Roy et al., 2014)
KE1 --> KE2; Relationship 1703 | There are many studies which have empirically shown a relationship between secreted mediators and recruitment of immune cells to the lung. A paper by Chen et al., 2016, showed that increases in the levels of CXCL1, CXCL2, and CXCL5 in the lung preceded neutrophil recruitment following in vivo treatment with carbon NPs. In an in vitro study, Schremmer et al., 2016 exposed rat alveolar macrophages to nano silica and noted increases in C-C motif chemokine ligand (CCL)4, CXCL1, CXCL3, and TNF-α in the supernatant. This supernatant was able to induce chemotaxis in unexposed macrophages. | Empirical Support: Moderate. There are many studies which show temporal and dose-dependent recruitment of immune cells following increases in pro-inflammatory mediators. However, these mediators exhibit pleiotropy, and knockdown or KO of a single pathway or mediator can result in compensation and recruitment of immune cells at a later time, as is seen in Nikota et al., 2017. (Chen et al., 2016; Nikota et al., 2017; Schremmer et al., 2016)
KE2 --> KE3; Relationship 1704 | The chronic inflammatory environment and oxidative stress potentiated by an increase of immune cells in the lung is well known to precede significant alveolar damage. However, the variety of infiltrating leukocytes differs depending on the stressor in question. In a study with crystalline silica, Umbright et al., 2017, were able to show that increases in pulmonary leukocytes at 3 weeks, preceded increases in total albumin (loss of ACM integrity) at 6 weeks. In another publication by Zeidler-Erdely et al., 2011, mice exposed to stainless steel welding fumes had an increased amount of alveolar macrophages 1 day post-exposure, while alveolar damage (as measured by total protein) was not evident until 4 days post-exposure. | Empirical Support: Moderate. There is both temporal and dose-response evidence to suggest that an increased amount of pro-inflammatory immune cells potentiates alveolar capillary damage. However, few studies assessing these KEs include multiple concentrations and timepoints, and as such, these KEs are typically reported as occurring together (i.e. damage is detected along with an increase in cell abundance). (Umbright et al., 2017; Zeidler-Erdely et al., 2011)
KE3 --> KE4; Relationship 1705 | Few studies have directly assessed the ACM integrity loss on the induction of a Th2 response. In one publication, He et al., 2016 showed that ROS induced by a specific superoxide dismutase induces M2 polarization in asbestosis, and inhibition of signalling by Jumonji domain-containing protein D3 (Jmjd3) reduces ROS, M2 polarization, and fibrosis. In another study using NRF2 KO mice, a significant Th2 bias is observed following bleomycin treatment, with enhanced fibrosis noted. Discrepancies are present, for instance where many groups have found that TNF-α receptor (TNF-R)1 and TNF-R2 are associated with fibrosis, and even though TNF-α is a therapeutic target for IPF and asbestosis in humans, other groups have reported the opposite and that its exogenous delivery can reduce the fibrotic burden. | Empirical Support: Moderate. There is limited in vitro and in vivo evidence to support a direct relationship between these two KEs, with some inconsistencies with respect to the specific mediators in question. (Ortiz et al., 1998; Piguet, 1989; Redente et al., 2014)